Esrra (estrogen related receptor, alpha)
Mus musculus, TRRUST v2

Content: regulatory links found by sentence-based text mining and checked by hand

Activated targets (4):
- Spp1 (secreted phosphoprotein 1): PMID 20417614, 9869301, 18234909
- Nrip1 (nuclear receptor interacting protein 1): PMID 16923809
- Ppargc1a (peroxisome proliferative activated receptor, gamma, coactivator 1 alpha): PMID 16267049
- Apoa4 (apolipoprotein A-IV): PMID 15466464

Targets, direction not stated (4):
- Acadm (acyl-Coenzyme A dehydrogenase, medium chain): PMID 16061943, 16912093
- Ppara (peroxisome proliferator activated receptor alpha): PMID 15456881
- Rb1cc1 (RB1-inducible coiled-coil 1): PMID 18039682
- Trp53 (transformation related protein 53): PMID 17157980
